Type: protein
Organism: Homo sapiens

Curated causal relations that act on it:
- LHX2 (LIM/homeobox protein Lhx2) increases the expression of [this protein] by transcriptional regulation.
  Evidence (PMID 7513049; Chlorocebus aethiops, COS-1 cell): In Cos cells, LH-2 activated the a-subunit promoter approximately twofold
- LHX3 (LIM/homeobox protein Lhx3) increases the expression of [this protein] by transcriptional regulation.
  Evidence (PMID 10931853; Homo sapiens, thyroid gland): Transcription of pituitary alpha-glycoprotein hormone subunit (alpha-GSU) and thyrotropin beta subunit (TSH-beta) genes is stimulated by thyrotropin-releasing hormone (TRH). P-Lim binds to CBP in TRH-dependent manner on this site and that these proteins synergistically activate the human α-GSU promoter during TRH stimulation.
- NANOG (Homeobox protein NANOG) represses the expression of [this protein] by transcriptional regulation (indirect).
  Evidence (PMID 15983365; Homo sapiens, embryonic stem cell, embryonic carcinoma cell): Transfection of NANOG-specific small interfering RNAs reduced levels of NANOG transcript and protein and induced activation of the extraembryonic endoderm-associated genes GATA4, GATA6, LAMININ B1, and AFP as well as upregulation of trophectoderm-associated genes CDX2, GATA2, hCG-alpha, and hCG-beta.

Regulated entity: CGA
Identifier: P01215
Protein name: Glycoprotein hormones alpha chain